Pathway figure: Heterotrimeric G-Protein, GA16, Is a Critical Downstream Effector of Non-Canonical Wnt Signaling and a Potent Inhibitor of Transformed Cell Growth in Non Small Cell Lung Cancer
Paper: Heterotrimeric G-Protein, Gα16, Is a Critical Downstream Effector of Non-Canonical Wnt Signaling and a Potent Inhibitor of Transformed Cell Growth in Non Small Cell Lung Cancer. Sreedevi Avasarala, et al. PLoS One. 2013;8(10):e76895. PMC3800035, Figure 7
Automatic matches of the figure's words to Homo sapiens gene names (unchecked): CTNNB1, WNT7A, WNT3A, LRP6, ROR2, ROR1

Caption: Based on our current understanding of Wnt-sensitive pathways, we propose that Wnt binding to Fzd and co-receptor LRP5/6, and mediated by Gαo, leads to activation of β-catenin-dependent gene transcription. While, Wnt binding to Fzd and co-receptor ROR1/2, and mediated by Gα16, leads to the activation of β-catenin-independent signaling pathway, mainly via activation of ERK5 and PPARγ.
